2-dehydro-3-deoxy-L-fuconate 4-dehydrogenase
Rhea reaction RHEA:75195

Enzyme classification: EC 1.1.1.434, 2-dehydro-3-deoxy-L-fuconate 4-dehydrogenase
Equation: 2-dehydro-3-deoxy-D-arabinonate + NAD(+) = 5-hydroxy-2,4-dioxopentanoate + NADH + H(+)
Participants:
- 2-dehydro-3-deoxy-D-arabinonate: CHEBI:16699; formula C5H7O5, charge -1; SMILES O=C([O-])C(=O)C[C@H](O)CO
- NAD(+) [NAD(1−)]: CHEBI:57540; formula C21H26N7O14P2, charge -1; SMILES NC(=O)c1ccc[n+]([C@@H]2O[C@H](COP(=O)([O-])OP(=O)([O-])OC[C@H]3O[C@@H](n4cnc5c(N)ncnc54)[C@H](O)[C@@H]3O)[C@@H](O)[C@H]2O)c1
- 5-hydroxy-2,4-dioxopentanoate: CHEBI:86001; formula C5H5O5, charge -1; SMILES O=C(CO)CC(=O)C(=O)[O-]
- NADH [NADH(2−)]: CHEBI:57945; formula C21H27N7O14P2, charge -2; SMILES NC(=O)C1=CN([C@@H]2O[C@H](COP(=O)([O-])OP(=O)([O-])OC[C@H]3O[C@@H](n4cnc5c(N)ncnc54)[C@H](O)[C@@H]3O)[C@@H](O)[C@H]2O)C=CC1
- H(+) [hydron]: CHEBI:15378; formula H, charge 1; SMILES [H+]
Reaction SMILES (left to right): O=C([O-])C(=O)C[C@H](O)CO.NC(=O)C1=CC=C[N+]([C@@H]2O[C@H](COP(=O)([O-])OP(=O)([O-])OC[C@H]3O[C@@H](N4C=NC5=C4N=CN=C5N)[C@H](O)[C@@H]3O)[C@@H](O)[C@H]2O)=C1>>O=C(CO)CC(=O)C(=O)[O-].NC(=O)C1=CN([C@@H]2O[C@H](COP(=O)([O-])OP(=O)([O-])OC[C@H]3O[C@@H](N4C=NC5=C4N=CN=C5N)[C@H](O)[C@@H]3O)[C@@H](O)[C@H]2O)C=CC1.[H+]
Status: approved, chemically balanced.
Cross-references: MetaCyc RXN-22813

Enzymes curated in Swiss-Prot (2 proteins, 2 organisms):
- Herbaspirillum huttiense subsp. putei (strain ATCC 14670 / DSM 10281 / JCM 21423 / CCUG 20333 / IAM 15032 / NBRC 102521 / NCIMB 9462 / 266): C785_RS13675, 2-dehydro-3-deoxy-D-arabinonate/2-dehydro-3-deoxy-L-fuconate 4-dehydrogenase (P0DY78; physiological direction left-to-right; experimental; PMID:30655589)
- Xanthomonas campestris pv. campestris (strain ATCC 33913 / DSM 3586 / NCPPB 528 / LMG 568 / P 25): XCC4067, 2-dehydro-3-deoxy-L-fuconate 4-dehydrogenase (Q8P3K4; experimental; PMID:17144652)

Literature: PMID:17144652, PMID:30655589
